SynGO synapse annotation of Arf6
Organism: Rattus norvegicus
Type: Gene Ontology causal activity model
Rationale: Upon ARF6 knockdown, synaptic vesicles are depleted and endosome-like cisternae accumulate (Fig1). This can be reverted by expressing shRNA resistant ARF6 (Fig S3) or phenocopied by acute chemical ARF6GEF inhibition by SecinH3 (Fig 3), indication that this is really attributed to impaired AFR6 function. Blocking synaptic activity by TTX also reverts the synaptic vesicle and cisternae number, showing that synaptic activity is needed for the ARF6-dependent SV pool maintenance (Fig4). ARF6 could regulate SV endocytosis and recycling either directly at the plasma membrane and/or from the endosome-like cisternae.. Experimental description: Materials and Methods:" Pregnant rats were killed by inhalation of CO2, and 18-day-old embryos were immediately removed by Cesarean section. Hippocampi were dissected and dissociated by enzymatic digestion in 0.125% trypsin..."
Gene products: Arf6

Annotated activities:
1. activity of Arf6 [PMID 26731518]
   part of: synaptic vesicle endocytosis (occurs in hippocampal formation) [PMID 26731518]